Caption: It is believed that hydropic drugs might inactivate the Na+/K+ antiporter pump or alternatively lead to decreased ATP production, ultimately leading to accumulation of Na+, Ca2+, and water and effluxes of K+ and Mg2+. A decreased Mg2+ level also suggests impaired functioning of the Na+/K+ pump. The drug might cause a rapid influx of water by an as of yet unknown mechanism, causing organelles (vacuoles, Golgi bodies, mitochondria, and rough endoplasmic reticulum) to dilate extensively and disrupting normal biological functioning. Water-filled vacuoles tend to fuse to form giant vacuoles that subsequently rupture and kill cells. Contrariwise, mitochondrial damage might also be a factor for decreased ATP production in the cell. The dashed lines (red or black) indicate uncharacterized sections of the pathway, while solid lines (black) represent regular biological attributes. ATP, adenosine triphosphate; ER, endoplasmic reticulum; ROS, reactive oxygen species.
Paper: Hydropic anthelmintics against parasitic nematodes. Satish Kumar Rajasekharan, et al. PLoS Pathog. 2020 Jan;16(1):e1008202. PMC6991945, Fig 1
Pathway figure: Hydropic anthelmintics against parasitic nematodes
